Mgat5 (MGI:MGI:894701)
GO-CAM causal activity model. Organism: Mus musculus.

Annotated activities:
- Mgat5 has acetylglucosaminyltransferase activity [PMID 14561752]
- Mgat5 has alpha-1,6-mannosylglycoprotein 6-beta-N-acetylglucosaminyltransferase activity; occurs in brain [PMID 16413118]
- Mgat5 has glycosyltransferase activity [PMID 24619415]
- Mgat5 acts causally upstream of or within protein N-linked glycosylation (occurs in brain) [PMID 16413118]
- Mgat5 acts causally upstream of or within protein N-linked glycosylation [PMID 14561752]
Other statements:
- Mgat5 (located in Golgi apparatus) [PMID 16413118]